EPB41L2: innate immunity interactions
Curated in InnateDB. Organism: Homo sapiens.

- APP interacts with EPB41L2 (physical association). protein array, PMID 21832049